SLA2 (SGD:S000005187)
Organism: Saccharomyces cerevisiae S288C
Type: Gene Ontology causal activity model

Annotated activities:
- SLA2 acts in actin cortical patch assembly [mutant phenotype: PMID 8335689]
- SLA2 acts in negative regulation of Arp2/3 complex-mediated actin nucleation (input PAN1) [direct assay: PMID 17151356]
- SLA2 acts in actin filament organization [mutant phenotype: PMID 10397764]
- SLA2 has no recorded molecular function [no data found: GO_REF:0000015]
- SLA2 acts in endocytosis [mutant phenotype: PMID 8380177]
Other statements:
- SLA2 (located in actin cortical patch) [direct assay: PMID 10397764]
- SLA2 (located in cellular bud neck) [high throughput direct assay: PMID 26928762]
- SLA2 (located in incipient cellular bud site) [direct assay: PMID 11302750]
- SLA2 (located in mating projection tip) [high throughput direct assay: PMID 19053807]